Pathway figure: Synthesis of Gamma-hydroxy-Alpha-(arylmethyl)carboxylic acids from lactones: pathway to a structural motif derived from lactic acid and amino acid analogs?
Paper: Synthesis of γ-hydroxy-α-(arylmethyl)carboxylic acids from lactones: pathway to a structural motif derived from lactic acid and amino acid analogs?. Nicole Panzier, et al. BMC Res Notes. 2019;12:197. PMC6444536, F2

Caption: Synthesis of 4-hydroxy-2-(arylmethyl)carboxylates starting from (E)-3-benzylidendihydrofuran-2-one (6) and (E)-5-methyl-3-((N-methylpyrazol-4-yl)methylene)furan-2-one (7), hydrogenation to 3-benzyldihydrofuran-2-one (8) and 5-methyl-3-((N-methylpyrazol-4-yl)methyl)dihydrofuran-2-one (9) and finally saponification to sodium 4-hydroxy-2-(phenylmethyl)butanoate (4) and sodium 4-hydroxy-2-((N-methylpyrazol-4-yl)methyl)pentanoate (3)
